Complex: Cav1.1 voltage-gated calcium channel complex, CACNA2D2-CACNB3-CACNG1 variant
Organism: Homo sapiens
Complex Portal accession: CPX-8742
Also called: Cav1.1 L‐type channel complex; Skeletal muscle dihydropyridin receptor complex; Skeletal muscle VGCC complex
Assembly: Heteropentamer

Voltage‐gated calcium channel which reacts to membrane depolarization by opening to allow Ca2+ to move down an electrochemical gradient. The L-type, high voltage-activated Cav1.1 channel is responsible for the excitation-contraction coupling that causes contraction of skeletal muscles in response to changes in membrane potential, relaying an excitatory depolarization in the T-tubular membrane to the calcium release channel in the sarcoplasmic membrane. The action potential-induced conformational changes of the complex activates the type 1 ryanodine receptor ( [RyR1: CPX-3135, RyR3: CPX-3162]), which releases Ca2+ from the sarcoplasmic reticulum, triggering muscle contraction.

Properties: The transmembrane regions of the alpha1 subunits all share the canonical voltage-gated ion channel fold, consisting of four homologous repeats, each containing six transmembrane helices (S1-S6), are interwoven in a domain-swapped manner. The four sets of S5 and S6 segments enclose the central pore domain, which is responsible for the selective Ca2+ permeation. The S1-S4 segments in each repeat constitute the voltage sensing domains that undergo conformational shifts in response to membrane potential changes, transmitting the electric signals to pore gating. Beta subunits bind via their guanylate kinase domain to the alpha1 subunit, increasing folding of the channels and protecting the channels from endoplasmic reticulum (ER)‐associated proteasomal degradation. The alpha2delta subunit produces an additional increase in current density

Gene Ontology: L-type voltage-gated calcium channel complex (GO:1990454); positive regulation of muscle contraction (GO:0045933); calcium ion transmembrane transport (GO:0070588); voltage-gated calcium channel activity (GO:0005245); calcium ion binding (GO:0005509); T-tubule (GO:0030315)

Components:
- CACNB3 (Voltage-dependent L-type calcium channel subunit beta-3, UniProt P54284), 1 copy
- CACNG1 (Voltage-dependent calcium channel gamma-1 subunit, UniProt Q06432), 1 copy
- CACNA1S (Voltage-dependent L-type calcium channel subunit alpha-1S, UniProt Q13698), 1 copy
- CACNA2D2 processed chain (Voltage-dependent calcium channel subunit alpha-2/delta-2, UniProt Q9NY47-PRO_0000304637), 1 copy
- CACNA2D2 processed chain (Voltage-dependent calcium channel subunit alpha-2/delta-2, UniProt Q9NY47-PRO_0000304639), 1 copy

Disease: Malignant hyperthermia (MH) is a pharmacogenetic disorder of skeletal muscle that presents as a hypermetabolic response to potent volatile anesthetic gases such as halothane, sevoflurane, desflurane and the depolarizing muscle relaxant succinylcholine, and rarely in humans, to stresses such as vigorous exercise and heat. The classic signs of MH include marked hyperthermia, tachycardia, tachypnea, increased carbon dioxide production, increased oxygen consumption, acidosis, muscle rigidity and rhabdomyolysis, all of which are related to a hypermetabolic response. In humans, the syndrome is inherited in autosomal dominant pattern [Orphanet:423].; Hypokalemic periodic paralysis (hypoPP) is characterised by episodes of muscle paralysis lasting from a few to 24-48 hours and associated with a fall in blood potassium levels. Prevalence is estimated at around 1 in 100,000. The paralysis most often affects the four limbs, thus resulting in tetraplegia. Principle triggering factors include meals rich in carbohydrates and rest after exercise. Around 70% of cases are associated with mutations in the muscle calcium channel gene CACNA1S [MONDO:0008223].
Rhea reactions: RHEA:29671
Evidence: biological system reconstruction evidence based on homology evidence used in manual assertion (ECO:0005610)
References: PMID 15111104, PMID 16382099, PMID 27273705, PMID 26680202